(Gal)2 (GalNAc)1 (GlcNAc)1 (QuiN4NAc)1 (*)2
KEGG glycan G11239

Properties:
- Composition: (Gal)2 (GalNAc)1 (GlcNAc)1 (QuiN4NAc)1 (*)2

Comment:
- Bac2N4NAc:N-acetylbacillosamine (4-acetamido-2-amino-2,4,6-trideoxy- d-glucose) (Node name changed to QuiN4NAc)

References:
- Schaffer C et al. Purification and structure elucidation of the N-acetylbacillosamine-containing polysaccharide from Bacillus licheniformis ATCC 9945. Eur J Biochem 268:857-64 (2001) PMID:11168428
